Rbpj: innate immunity interactions
Curated in InnateDB. Organism: Mus musculus.

Complex of 3 interactors (physical association; Cr2 dna). chromatin immunoprecipitation assay, spleen, PMID 17513763; chromatin immunoprecipitation assay, b cell, spleen, PMID 17140663
Complex of 3 interactors (physical association; Fcer2a dna). chromatin immunoprecipitation assay, spleen, PMID 17513763; chromatin immunoprecipitation assay, b cell, spleen, PMID 17140663
Il17a interacts with Rbpj (physical association; Il17a dna). chromatin immunoprecipitation assay, T cell, PMID 19494260
Prf1 interacts with Rbpj (physical association; Prf1 dna). chromatin immunoprecipitation assays, macrophage, splenocyte, PMID 19265115
Rbpj interacts with Eomes (physical association; Eomes dna). chromatin immunoprecipitation assays, macrophage, splenocyte, PMID 19265115
Rbpj interacts with Gzmb (physical association; Gzmb dna). chromatin immunoprecipitation assays, T cell, cytotoxic T-lymphocyte cell line, PMID 18724371
Rbpj interacts with Rorc (physical association; Rorc dna). chromatin immunoprecipitation assay, T cell, PMID 19494260
Rbpj interacts with Runx3 (physical association; Rbpj dna). chromatin immunoprecipitation array, dendritic cell, bone marrow, PMID 24204843